Organism: Homo sapiens

Regulation collected from pathway and interaction resources:
HNF4A (Hepatocyte nuclear factor 4-alpha) induces transcription of [this gene product] [TransmiR; PMID 23775631]

Target: hsa-miR-543
Identifier: MIMAT0004954